OptFlux repository model iJW145: Taurine and hypotaurine metabolism
Organism: Mycoplasmoides pneumoniae M129
2 reactions and 2 genes.
The model file names no subsystems; reactions are grouped by the subsystem or pathway that their identifiers have in BiGG, VMH, KEGG or MetaCyc, so a group may be only a fragment of its pathway.

- Acetate + ATP <-> Acetyl phosphate + ADP in the cytosol. ATP:acetate phosphotransferase, encoded by MPN533.
- Acetyl-CoA + Orthophosphate <-> Acetyl phosphate + CoA in the cytosol. Acetyl-CoA:orthophosphate acetyltransferase, encoded by MPN428.

Genes: MPN533, MPN428